Caption: Clinical Decision Pathway for Noninvasive Biomarker-Guided Surveillance in Heart Transplant Recipients
Paper: Noninvasive Biomarkers for Cardiac Allograft Rejection Monitoring: Advances, Challenges, and Future Directions. Yijie Luo, et al. J Clin Med. 2026 Feb;15(3). PMC12897848, F1
Pathway figure: Noninvasive Biomarkers for Cardiac Allograft Rejection Monitoring: Advances, Challenges, and Future Directions
